Calsequestrin-1 (gene CASQ1, UniProt P31415, HMDBP07555, locus 1q21); also called Calmitin, Calsequestrin, skeletal muscle isoform

Organism: Homo sapiens
Location: Mitochondrion; Sarcoplasmic reticulum lumen
General function: Involved in calcium ion binding
Specific function: Calsequestrin is a high-capacity, moderate affinity, calcium-binding protein and thus acts as an internal calcium store in muscle. The release of calcium bound to calsequestrin through a calcium release channel triggers muscle contraction. Binds 40 to 50 moles of calcium. Also binds laminin
Domains: Calsequestrin (PF01216)

Associated metabolites
Calcium

Gene Ontology
Function: cation binding; calcium ion binding; ion binding; metal ion binding; binding

References
PMID 14702039, PMID 15489334, PMID 2321095, PMID 7945294